Equation: N-phenylhydroxylamine = 2-aminophenol
Left side:
- N-phenylhydroxylamine: CHEBI:28902; formula C6H7NO, charge 0; SMILES ONc1ccccc1
Right side:
- 2-aminophenol: CHEBI:18112; formula C6H7NO, charge 0; SMILES Nc1ccccc1O
Reaction SMILES (left to right): ONC1=CC=CC=C1>>NC1=C(O)C=CC=C1
Status: approved, chemically balanced.

Enzymes curated in Swiss-Prot (2 proteins, 1 organisms):
- Ectopseudomonas oleovorans (Pseudomonas oleovorans): habA (O52214; experimental; PMID:10877793); habB (O52216; experimental; PMID:10672020, PMID:10877793)

Literature: PMID:10672020, PMID:10877793

Enzyme classification: EC 5.4.4.1, (hydroxyamino)benzene mutase
Gene Ontology function: GO:0018824 (hydroxyamino)benzene mutase activity
Cross-references: MetaCyc 5.4.4.1-RXN; KEGG R05383
Rhea entry RHEA:19245.
